Curated chemical-gene interactions, Comparative Toxicogenomics Database
Organism: Mus musculus

The compound results in decreased phosphorylation of protein:
- Akt1 (PMID 21612232)

Interactions in context:
- the compound inhibits the reaction [HGF protein results in increased phosphorylation of AKT1 protein] (PMID 21332118)

Compound: N-(6-(6-chloro-5-(4-fluorophenylsulfonamido)pyridin-3-yl)benzo(d)thiazol-2-yl)acetamide (MeSH C558744)
